Reaction: emodin (MNXM11485) + H(+) (MNXM1) + H2O (WATER) = emodin anthrone (MNXM11486) + O2 (MNXM735438)
Mass and charge balanced.

The same reaction in each source database:
- MetaCyc: emodin anthrone + dioxygen => emodin + H2O
- Rhea: emodin anthrone + O2 = emodin + H2O + H(+)
- ModelSEED: H2O + Emodin = O2 + 1,3,8-Trihydroxy-6-methylanthrone

Names: anthrone oxygenase; GedH; RXN-9070.c
EC numbers: 1.13.12
Source identifiers: MetaCyc RXN-21589, Rhea 64268, ModelSEED rxn25348
MetaNetX MNXR177391
